Regulon: Phr regulon
Species: Methanospirillum hungatei JF-1
Database: RegPrecise 3
Biological process: Heat shock response
Regulator family: ArsR
Regulator locus tag: Mhun_2633
Regulog: Phr - Methanomicrobiales
Regulator type: Transcription factor
Regulation mode: repressor
Size: 5 genes in 2 operons
Method: comparative genomics reconstruction; positions are relative to the first gene's start codon

Regulated operons:
Operon grpE-dnaK-dnaJ
  Site: TACACTAACTTCAAGTAAATACT at -182 (score 5)
  grpE (Mhun_0129): Heat shock protein GrpE
  dnaK (Mhun_0128): Chaperone protein DnaK
  dnaJ (Mhun_0127): Chaperone protein DnaJ
Operon phr-hsp20-2
  Site: TTCACTAACATAGAGTTAGTGAT at -21 (score 5.7)
  phr (Mhun_2633): Heat shock response regulator Phr, ArsR family
  hsp20-2 (Mhun_2634): Small heat shock protein 20
